Organism: Streptococcus pyogenes serotype M2 (strain MGAS10270)

Sub-pathway: sn-glycerol 3-phosphate from glycerol
Step 1 of 1: Glycerol kinase, gene glpK (MGAS10270_Spy1499), UniProt Q1JFJ5, EC 2.7.1.30
  glycerol + ATP = sn-glycerol 3-phosphate + ADP + H(+) [RHEA:21644]
  Regulation: Activated by phosphorylation and inhibited by fructose 1,6-bisphosphate (FBP).
  Evidence for the pathway: by sequence model

Pathway: glycerol degradation via glycerol kinase pathway (polyol metabolism) in Streptococcus pyogenes serotype M2 (strain MGAS10270).
